CPD-15978 (cpd36766) in ModelSEED biochemistry

formula C12H21O14P, charge -2; SMILES O=P([O-])([O-])OC[C@H]1O[C@@H](O[C@H]2[C@H](O)[C@@H](O)C(O)O[C@@H]2CO)[C@H](O)[C@@H](O)[C@@H]1O; InChIKey ITPHOIFCAFNCLL-CUHNMECISA-L

Synonyms: 4-O-(6-O-phosphonato-beta-D-glucopyranosyl)-D-glucopyranose; 6'-O-phosphonatocellobiose; 6'-O-phosphonatocellobiose dianion; 6'-O-phosphonatocellobiose(2-); 6'-phospho-beta-D-glucosyl-(1,4)-D-glucose; 6'-phosphonatocellobiose; 6'-phosphonatocellobiose dianion; 6'-phosphonatocellobiose(2-)

MetaCyc CPD-15978; ChEBI 58312

Formed in:
- H+ [inside] + CELB [outside] + PTSH-PHOSPHORYLATED [inside] <=> Protein-Histidines [inside] + CPD-15978 [inside] (rxn41436)
- ATP + CELB <=> ADP + H+ + CPD-15978 (rxn49442)
- CELB [outside] + N(pros)-phospho-L-histidyl-[protein] [inside] <=> CPD-15978 [inside] + L-histidyl-[protein] [inside] (rxn52783)
Consumed in:
- H2O + CPD-15978 => D-Glucose + D-glucose-6-phosphate (rxn47351)